Biotin carboxylase (accC, b3256, UniProt P24182); also called Acetyl-CoA carboxylase subunit A, ACC

Organism: Escherichia coli K-12 MG1655
EC: 6.3.4.14
General function: Involved in ligase activity
Specific function: This protein is a component of the acetyl coenzyme A carboxylase complex; first, biotin carboxylase catalyzes the carboxylation of the carrier protein and then the transcarboxylase transfers the carboxyl group to form malonyl-CoA

Reactions
Adenosine triphosphate + Holo-[carboxylase] + Hydrogen carbonate <=> ADP + Phosphate + Carboxybiotin-carboxyl-carrier protein
Acetyl-CoA + Carboxybiotin-carboxyl-carrier protein <=> Malonyl-CoA + Holo-[carboxylase]
Acetyl-CoA + Hydrogen carbonate + Adenosine triphosphate => Adenosine diphosphate + Phosphate + Hydrogen ion + Malonyl-CoA + ADP
a biotinylated [BCCP dimer] + Adenosine triphosphate + Hydrogen carbonate => carboxylated-biotinylated [BCCP dimer] + Hydrogen ion + ADP + Phosphate
Adenosine triphosphate + biotin-[carboxyl-carrier-protein] + Carbon dioxide => ADP + Inorganic phosphate + carboxy-biotin-[carboxyl-carrier-protein]

Metabolites
Acetyl-CoA; Adenosine triphosphate; ADP; Carbon dioxide; Carbonic acid; Hydrogen carbonate; Hydrogen ion; Inorganic phosphate; Malonyl-CoA; Phosphate

Gene Ontology
Function: adenyl nucleotide binding; adenyl ribonucleotide binding; ATP binding; binding; biotin binding; catalytic activity; ligase activity; nucleoside binding; purine nucleoside binding; vitamin binding
Process: metabolic process

References
PMID 2575489, PMID 9278503, PMID 16738553, PMID 1682920, PMID 1370469, PMID 9298646, PMID 16793549, PMID 10821865, PMID 7915138